MNXR94770: 2-Acyl-sn-glycero-3-phosphoglycerol (n-C18:1) transporter via facilitated diffusion (periplasm)

Reaction: 2-Acyl-sn-glycero-3-phosphoglycerol (n-C18:1) [side 1] = 2-Acyl-sn-glycero-3-phosphoglycerol (n-C18:1) [side 2]
Mass and charge balanced. Transport between compartments.

The same reaction in each source database:
- BiGG 2AGPG181tipp (2-Acyl-sn-glycero-3-phosphoglycerol (n-C18:1) transporter via facilitated diffusion (periplasm)): 2-Acyl-sn-glycero-3-phosphoglycerol (n-C18:1) [cytosol] = 2-Acyl-sn-glycero-3-phosphoglycerol (n-C18:1) [periplasm]
